Organism: Homo sapiens
Source: ICELLNET, family

Members (245):
- ACVR1, ACVR1B, ACVR1C, ACVR2A, ACVR2B, ACVRL1, AMH, AMHR2, APP, BMP10, BMP15, BMP2, BMP4, BMP5, BMP6, BMP7, BMP8A, BMP8B, BMPR1A, BMPR1B, BMPR2, C4BPA, CD1B, CD248, CD4, CD40, CD74, CD9, CD93, CLCF1, CNTF, CNTFR, CRLF1, CRLF2, CSF1, CSF1R, CSF2, CSF2RA, CSF2RB, CSF3, CSF3R, CTF1, CXCR2, CXCR4, EBI3, EDA, EDA2R, EDAR, EPO, EPOR
- FAM3C, FAS, FASLG, FLT3, FLT3LG, GDF1, GDF10, GDF11, GDF15, GDF2, GDF3, GDF5, GDF6, GDF7, GDF9, GFRAL, GH1, GH2, GHR, GRN, ICAM5, IFNA10, IFNA13, IFNA14, IFNA16, IFNA17, IFNA2, IFNA21, IFNA4, IFNA5, IFNA6, IFNA7, IFNA8, IFNAR1, IFNAR2, IFNB1, IFNE, IFNG, IFNGR1, IFNGR2, IFNK, IFNL1, IFNL2, IFNL3, IFNLR1, IFNW1, IGFBP7, IGFBPL1, IL10, IL10RA
- IL10RB, IL11, IL11RA, IL12A, IL12B, IL12RB1, IL12RB2, IL13, IL13RA1, IL13RA2, IL15, IL15RA, IL16, IL17A, IL17B, IL17C, IL17F, IL17RA, IL17RB, IL17RC, IL17RE, IL18, IL18R1, IL18RAP, IL19, IL1A, IL1B, IL1F10, IL1R1, IL1R2, IL1RAP, IL1RAPL1, IL1RAPL2, IL1RL1, IL1RL2, IL1RN, IL2, IL20, IL20RA, IL20RB, IL21, IL21R, IL22, IL22RA1, IL22RA2, IL23A, IL23R, IL24, IL25, IL26
- IL27, IL27RA, IL2RA, IL2RB, IL2RG, IL3, IL31, IL31RA, IL33, IL34, IL36A, IL36B, IL36G, IL36RN, IL37, IL3RA, IL4, IL4R, IL5, IL5RA, IL6, IL6R, IL6ST, IL7, IL7R, IL9, IL9R, INHBA, INHBB, KIT, KITLG, LEP, LEPR, LIF, LIFR, LTA, LTB, LTBR, LTF, MIF, MPL, MSTN, NODAL, OSM, OSMR, PDGFA, PDGFB, PDGFC, PDGFD, PDGFRA
- PDGFRB, PI16, PRL, PRLR, SCD5, SIGIRR, STX1A, STX3, STX4, TGFB1, TGFB2, TGFB3, TGFBR1, TGFBR2, THPO, TNF, TNFRSF10A, TNFRSF10B, TNFRSF10C, TNFRSF10D, TNFRSF11A, TNFRSF11B, TNFRSF12A, TNFRSF13B, TNFRSF13C, TNFRSF14, TNFRSF17, TNFRSF1A, TNFRSF1B, TNFRSF21, TNFRSF25, TNFRSF6B, TNFRSF8, TNFSF10, TNFSF11, TNFSF12, TNFSF13, TNFSF13B, TNFSF14, TNFSF15, TNFSF8, TSLP, TXLNA, VWF, WFIKKN2

Category: Cytokine